mannosylglucosyl-3-phosphoglycerate synthase
EC 2.4.1.270
Class: Transferases > Glycosyltransferases > Hexosyltransferases
Systematic name: GDP-mannose:2-O-(alpha-D-glucosyl)-3-phospho-D-glycerate 2-O-alpha-D-mannosyltransferase
Also called: MggA

Reaction
GDP-mannose + 2-O-(alpha-D-glucopyranosyl)-3-phospho-D-glycerate = GDP + 2-O-[2-O-(alpha-D-mannopyranosyl)-alpha-D-glucopyranosyl]-3-phospho-D-glycerate

Reactions in KEGG
GDP-mannose + 2-O-(alpha-D-Glucopyranosyl)-3-phospho-D-glycerate <=> GDP + 2-O-[2-O-(alpha-D-Mannopyranosyl)-alpha-D-glucopyranosyl]-3-phospho-D-glycerate (R09667)

Substrates
GDP-mannose; 2-O-(alpha-D-glucopyranosyl)-3-phospho-D-glycerate

Products
GDP; 2-O-[2-O-(alpha-D-mannopyranosyl)-alpha-D-glucopyranosyl]-3-phospho-D-glycerate

Comment
The enzyme is involved in synthesis of 2-[2-O-(alpha-D-mannopranosyl)-alpha-D-glucopyranosyl]-D-glycerate. Petrotoga miotherma and Petrotoga mobilis accumulate this compound in response to water stress imposed by salt.

Orthologs
mannosylglucosyl-3-phosphoglycerate synthase (mggA, K21369)

History
EC 2.4.1.270 created 2011

References
Fernandes C et al. Two alternative pathways for the synthesis of the rare compatible solute mannosylglucosylglycerate in Petrotoga mobilis. J Bacteriol 192:1624-33 (2010) PMID:20061481
